References for The Chloroplast Envelope/Cyanobacterial Membrane Protein (CemA) Family (TC 9.B.73)
============================================================

Katoh, A., K.S. Lee, H. Fukuzawa, K. Ohyama, and T. Ogawa. (1996). cemA homologue essential to CO2 transport in the cyanobacterium Synechocystis PCC6803. Proc. Natl. Acad. Sci. USA 93: 4006-4010.
Rolland, N., A.J. Dorne, G. Amoroso, D.F. Sultemeyer, J. Joyard, and J.D. Rochaix. (1997). Disruption of the plastid ycf10 open reading frame affects uptake of inorganic carbon in the chloroplast of Chlamydomonas. EMBO J. 16: 6713-6726.